Stretch-induced actomyosin contraction in epithelial tubes: mechanotransduction pathways for tubular homeostasis
Stretch-induced actomyosin contraction in epithelial tubes: mechanotransduction pathways for tubular homeostasis. Kriti Sethi, et al. Semin Cell Dev Biol. ;71:146-152. PMC5659885, F2

(A) Schematic depicting the interiors of a cell in a pre-stretch condition. The RhoGAP SPV-1 is attached to the membrane via its F-BAR domain and actively inhibits RhoA, calcium levels in the cells are low, myosin II is primarily inactive and the level of F-actin is low because of little polymerization and severing by cofilin. (B) Schematic depicting activation of the integrin-mediated pathway, RhoA-mediated pathway and calcium-mediated pathway, in response to stretch. Activation of integrins results in assembly of focal adhesions, Src and FAK phosphorylation, redistribution of zyxin, VASP and alpha-actinin to reinforce stress fibers and recruitment of RhoGEFs. Activation of RhoA activates downstream pathways resulting in phosphorylation and activation of myosin. In parallel, actin polymerization is enhanced by RhoA-mediated activation of formins and inhibition of the actin-severing activity of cofilin. Activation of calcium(Ca2+)-mediated signaling induces calcium-dependent steps ultimately resulting in myosin activation through MLCK. Filamin functions as a link between calcium influx and actin. All three pathways converge at activation of the actomyosin contractile machinery and consequently increase intracellular tension.

Candidate Homo sapiens genes, from OCR of the figure and alias matching: VASP, RHOA, SRC
Candidate Mus musculus genes, from OCR of the figure and alias matching: Vasp, Rhoa, Src
